prochloraz
Canis lupus familiaris, Comparative Toxicogenomics Database, MeSH C045362

Interactions in context:
- [2-methyl-2H-pyrazole-3-carboxylic acid (2-methyl-4-o-tolylazophenyl)amide binds to and results in decreased activity of AHR protein] which results in decreased susceptibility to prochloraz (PMID 24389113)
- [prochloraz binds to and results in increased activity of AHR protein] which results in increased activity of CYP1A1 protein (PMID 24389113)
- [salicylamide binds to and results in decreased activity of AHR protein] which results in decreased susceptibility to prochloraz (PMID 24389113)
